MIBiG BGC0000575: lariatin

Organism: Rhodococcus jostii (NCBI taxon 132919)
Biosynthetic class: ribosomal, unmodified
Locus: AB593691.1
Annotation: completeness unknown, quality questionable.

Compounds
- lariatin: C94H142N26O25, 2035.0639 Da; SMILES CC[C@H](C)[C@@H](C(=O)N[C@@H](CC(C)C)C(=O)N1CCC[C@H]1C(=O)O)NC(=O)[C@H](C(C)C)NC(=O)[C@H](CC(=O)N)NC(=O)[C@H](CO)NC(=O)[C@H](CC2=CN=CN2)NC(=O)CNC(=O)[C@H](C(C)C)NC(=O)[C@H](CC3=CNC4=CC=CC=C43)NC(=O)[C@@H]5CCC(=O)NCC(=O)N[C@H](C(=O)N[C@H](C(=O)N[C@H](C(=O)N[C@H](C(=O)N[C@H](C(=O)N[C@H](C(=O)N5)CCCNC(=N)N)CC6=CC=C(C=C6)O)C(C)C)CC(C)C)CCC(=O)N)CO; bioactivity: antibacterial; database ids pubchem:45271551

Genes, in cluster order
- larA (BAL72546.1): lariatin precursor protein
- larB (BAL72547.1): lariatin biosynthetic protein. predicted role: biosynthetic; domains Asn_synthase
- larC (BAL72548.1): lariatin biosynthetic protein. predicted role: biosynthetic, additional; domains Stand_Alone_Lasso_RRE, PF05402
- larD (BAL72549.1): lariatin biosynthetic protein. predicted role: biosynthetic; domains PF13471
- larE (BAL72550.1): lariatin biosynthetic protein. predicted role: transport

References: PMID 22388571